Hsp90β interacts with MDM2 to suppress p53-dependent senescence during skeletal muscle regeneration.
Source: Biofactoid, through Pathway Commons. Organism: Homo sapiens.
Genes (3): HSP90AB1, MDM2, TP53
Pathway Commons derived these pairs by rule from the database's reactions. Any PMIDs belong to those reactions, and may not test the pair.

Relations between its molecules:
- MDM2 changes the state of TP53 [PMID 8319905, 9153395, 9153396, 9450543, 9824166, 10347217 and 21 more].
- HSP90AB1 interacts with MDM2 [PMID 24147044]; TP53 [PMID 11707401, 22939624, 23443559, 32807901].